Category: SLC41 family of divalent cation transporters
Organism: Homo sapiens
Source: scConnect, family

Members (3):
SLC41A1, SLC41A2, SLC41A3